microRNA: hsa-miR-877-5p
Species: Homo sapiens
Database: DIANA-TarBase

Experimentally supported targets (124):
- PTPN22 (protein tyrosine phosphatase non-receptor type 22)
- SACS (sacsin molecular chaperone)
- MFAP3 (microfibril associated protein 3)
- HOOK3 (hook microtubule tethering protein 3)
- CCNT2 (cyclin T2)
- ZBTB24 (zinc finger and BTB domain containing 24)
- PALM2AKAP2 (PALM2 and AKAP2 fusion)
- TMEM59 (transmembrane protein 59)
- SCO1 (synthesis of cytochrome C oxidase 1)
- ENSG00000255103
- GTF3C3 (general transcription factor IIIC subunit 3)
- MYLIP (myosin regulatory light chain interacting protein)
- CREBRF (CREB3 regulatory factor)
- DUSP10 (dual specificity phosphatase 10)
- MARCHF8 (membrane associated ring-CH-type finger 8)
- LIF (LIF interleukin 6 family cytokine)
- MKNK2 (MAPK interacting serine/threonine kinase 2)
- AKAP13 (A-kinase anchoring protein 13)
- TUBA1B (tubulin alpha 1b)
- SIRT1 (sirtuin 1)
- CSDE1 (cold shock domain containing E1)
- AHNAK (AHNAK nucleoprotein)
- TMEM11 (transmembrane protein 11)
- SCAND3 (SCAN domain containing 3)
- PPP1R8 (protein phosphatase 1 regulatory subunit 8)
- EGR1 (early growth response 1)
- NUSAP1 (nucleolar and spindle associated protein 1)
- ZNF174 (zinc finger protein 174)
- BACH1 (BTB domain and CNC homolog 1)
- ACBD3 (acyl-CoA binding domain containing 3)
- PRRX1 (paired related homeobox 1)
- ARCN1 (archain 1 coat protein complex I subunit delta)
- RBBP6 (RB binding protein 6, ubiquitin ligase)
- YWHAZ (tyrosine 3-monooxygenase/tryptophan 5-monooxygenase activation protein zeta)
- TPR (translocated promoter region, nuclear basket protein)
- RBM7 (RNA binding motif protein 7)
- THOC5 (THO complex subunit 5)
- NUCKS1 (nuclear casein kinase and cyclin dependent kinase substrate 1)
- GLCCI1 (glucocorticoid induced 1)
- PPIL4 (peptidylprolyl isomerase like 4)
- EDRF1 (erythroid differentiation regulatory factor 1)
- RPS6KB1 (ribosomal protein S6 kinase B1)
- DDX3X (DEAD-box helicase 3 X-linked)
- DYNLL2 (dynein light chain LC8-type 2)
- PRAF2 (PRA1 domain family member 2)
- INPP4A (inositol polyphosphate-4-phosphatase type I A)
- IRF4 (interferon regulatory factor 4)
- MTMR4 (myotubularin related protein 4)
- HIPK2 (homeodomain interacting protein kinase 2)
- NUP58 (nucleoporin 58)
- UBR4 (ubiquitin protein ligase E3 component n-recognin 4)
- CCND2 (cyclin D2)
- MCL1 (MCL1 apoptosis regulator, BCL2 family member)
- PKM (pyruvate kinase M1/2)
- EIF3E (eukaryotic translation initiation factor 3 subunit E)
- MYO10 (myosin X)
- PI4K2A (phosphatidylinositol 4-kinase type 2 alpha)
- C5orf24 (chromosome 5 open reading frame 24)
- NCOA3 (nuclear receptor coactivator 3)
- SCMH1 (Scm polycomb group protein homolog 1)
- CHD9 (chromodomain helicase DNA binding protein 9)
- RPLP1 (ribosomal protein lateral stalk subunit P1)
- DNAJB6 (DnaJ heat shock protein family (Hsp40) member B6)
- ATXN1 (ataxin 1)
- CARNMT1 (carnosine N-methyltransferase 1)
- SLC17A5 (solute carrier family 17 member 5)
- WDR62 (WD repeat domain 62)
- HSPH1 (heat shock protein family H (Hsp110) member 1)
- TMEM164 (transmembrane protein 164)
- HAPSTR1 (HUWE1 associated protein modifying stress responses)
- LRRC58 (leucine rich repeat containing 58)
- NUP155 (nucleoporin 155)
- MGLL (monoglyceride lipase)
- SLC15A3 (solute carrier family 15 member 3)
- ETS2 (ETS proto-oncogene 2, transcription factor)
- HAND1 (heart and neural crest derivatives expressed 1)
- WDFY1 (WD repeat and FYVE domain containing 1)
- USP30 (ubiquitin specific peptidase 30)
- ETS1 (ETS proto-oncogene 1, transcription factor)
- TFDP2 (transcription factor Dp-2)
- GFPT1 (glutamine--fructose-6-phosphate transaminase 1)
- ABL1 (ABL proto-oncogene 1, non-receptor tyrosine kinase)
- ARL4C (ARF like GTPase 4C)
- PA2G4 (proliferation-associated 2G4)
- TAX1BP1 (Tax1 binding protein 1)
- SMIM13 (small integral membrane protein 13)
- RAC2 (Rac family small GTPase 2)
- MTRNR2L7 (MT-RNR2 like 7 (pseudogene))
- H4C4 (H4 clustered histone 4)
- PIP4P1 (phosphatidylinositol-4,5-bisphosphate 4-phosphatase 1)
- TPBG (trophoblast glycoprotein)
- B4GALT1 (beta-1,4-galactosyltransferase 1)
- LAMC1 (laminin subunit gamma 1)
- MFSD8 (major facilitator superfamily domain containing 8)
- TBC1D4 (TBC1 domain family member 4)
- NOTCH2NLA (notch 2 N-terminal like A)
- HMOX2 (heme oxygenase 2)
- RNF20 (ring finger protein 20)
- ZNF254 (zinc finger protein 254)
- CAMSAP1 (calmodulin regulated spectrin associated protein 1)
- MAML2 (mastermind like transcriptional coactivator 2)
- RC3H1 (ring finger and CCCH-type domains 1)
- ACKR3 (atypical chemokine receptor 3)
- TM7SF2 (transmembrane 7 superfamily member 2)
- PEX26 (peroxisomal biogenesis factor 26)
- TNKS (tankyrase)
- MAP3K5 (mitogen-activated protein kinase kinase kinase 5)
- ATXN1L (ataxin 1 like)
- MAN1A1 (mannosidase alpha class 1A member 1)
- PRPF38A (pre-mRNA processing factor 38A)
- IFIT3 (interferon induced protein with tetratricopeptide repeats 3)
- SYNE3 (spectrin repeat containing nuclear envelope family member 3)
- AKAP1 (A-kinase anchoring protein 1)
- CUX1 (cut like homeobox 1)
- SARAF (store-operated calcium entry associated regulatory factor)
- CIT (citron rho-interacting serine/threonine kinase)
- ABHD14B (abhydrolase domain containing 14B)
- XPR1 (xenotropic and polytropic retrovirus receptor 1)
- DCAF10 (DDB1 and CUL4 associated factor 10)
- SNRNP48 (small nuclear ribonucleoprotein U11/U12 subunit 48)
- XRCC5 (X-ray repair cross complementing 5)
- NUFIP2 (nuclear FMR1 interacting protein 2)
- JMJD1C (jumonji domain containing 1C)
- SLC25A46 (solute carrier family 25 member 46)
